Protein: Nanog (Nanog homeobox)
Species: Mus musculus
Database: PhosphoSitePlus regulatory sites
Protein type: Cell development/differentiation; DNA-binding; Transcription factor
UniProt: Q80Z64

Modified sites with a known effect (1):
- S130 phosphorylation: LQQMQELsSILNLSY | domain Homeodomain | function: molecular association, regulation; protein conformation | other binding: DNA (disrupted) | note: decreases self-renewal  function of NANOG | PMID 33107035
